MNXR167265: reaction in the MetaNetX namespace

Reaction: 3-oxo-(12Z,15Z,18Z,21Z)-tetracosatetraenoyl-CoA + CO2 + CoA = malonyl-CoA + (10Z,13Z,16Z,19Z)-docosatetraenoyl-CoA + H(+)
Mass and charge balanced.
Compounds:
- 3-oxo-(12Z,15Z,18Z,21Z)-tetracosatetraenoyl-CoA (MNXM1102114; chebi:74427), C45H68N7O18P3S, charge -4, SMILES CC/C=C\C/C=C\C/C=C\C/C=C\CCCCCCCCC(=O)CC(=O)SCCNC(=O)CCNC(=O)[C@H](O)C(C)(C)COP(=O)([O-])OP(=O)([O-])OC[C@H]1O[C@@H](N2C=NC3=C2N=CN=C3N)[C@H](O)[C@@H]1OP(=O)([O-])[O-]
- CO2 (MNXM13; chebi:16526), CO2, charge 0, SMILES O=C=O
- CoA (MNXM727276; chebi:57287), C21H32N7O16P3S, charge -4, SMILES CC(C)(COP(=O)([O-])OP(=O)([O-])OC[C@H]1O[C@@H](N2C=NC3=C2N=CN=C3N)[C@H](O)[C@@H]1OP(=O)([O-])[O-])[C@@H](O)C(=O)NCCC(=O)NCCS
- malonyl-CoA (MNXM1106093; chebi:57384), C24H33N7O19P3S, charge -5, SMILES CC(C)(COP(=O)([O-])OP(=O)([O-])OC[C@H]1O[C@@H](N2C=NC3=C2N=CN=C3N)[C@H](O)[C@@H]1OP(=O)([O-])[O-])[C@@H](O)C(=O)NCCC(=O)NCCSC(=O)CC(=O)[O-]
- (10Z,13Z,16Z,19Z)-docosatetraenoyl-CoA (MNXM146656; chebi:74424), C43H66N7O17P3S, charge -4, SMILES CC/C=C\C/C=C\C/C=C\C/C=C\CCCCCCCCC(=O)SCCNC(=O)CCNC(=O)[C@H](O)C(C)(C)COP(=O)([O-])OP(=O)([O-])OC[C@H]1O[C@@H](N2C=NC3=C2N=CN=C3N)[C@H](O)[C@@H]1OP(=O)([O-])[O-]
- H(+) (MNXM1; mnx:PROTON), H, charge 1, SMILES [H+]

The same reaction in each source database:
- Rhea 37095: (10Z,13Z,16Z,19Z)-docosatetraenoyl-CoA + malonyl-CoA + H(+) = 3-oxo-(12Z,15Z,18Z,21Z)-tetracosatetraenoyl-CoA + CO2 + CoA
